A KEGG ortholog group

Pathways
Cell cycle - Caulobacter (map04112)

This ortholog is aspartyl protease family protein.
KEGG ortholog K06985

Genes in model organisms
Pseudomonas aeruginosa PAO1: PA4048, PA4965

Cross-references
COG: COG3577

References
Curtis PD and Brun YV. Getting in the loop: regulation of development in Caulobacter crescentus. Microbiol Mol Biol Rev 74:13-41 (2010) PMID:20197497 [Caulobacter]
